Organism: Homo sapiens
Location: Membrane; Multi-pass membrane protein
General function: Involved in ion channel activity
Specific function: Voltage-gated chloride channel. Chloride channels have several functions including the regulation of cell volume; membrane potential stabilization, signal transduction and transepithelial transport. May be important in urinary concentrating mechanisms
Domains: CBS (PF00571), Voltage_CLC (PF00654)

Associated metabolites
Chloride ion; Niflumic Acid (PMID 17659402)

Pathways
Amiloride Action Pathway (SMP00133); Bendroflumethiazide Action Pathway (SMP00090); Blue diaper syndrome (SMP00583); Bumetanide Action Pathway (SMP00088); Chlorothiazide Action Pathway (SMP00078); Chlorthalidone Action Pathway (SMP00122); Cyclothiazide Action Pathway (SMP00103); Cystinuria (SMP00723); Eplerenone Action Pathway (SMP00135); Ethacrynic Acid Action Pathway (SMP00097); Furosemide Action Pathway (SMP00115); Glucose Transporter Defect (SGLT2) (SMP00184); Hartnup Disorder (SMP00189); Hydrochlorothiazide Action Pathway (SMP00100); Hydroflumethiazide Action Pathway (SMP00108); Iminoglycinuria (SMP00193); Indapamide Action Pathway (SMP00110); Kidney Function (SMP00483); Lysinuric Protein Intolerance (SMP00197); Lysinuric protein intolerance (LPI) (SMP00585); Methyclothiazide Action Pathway (SMP00081); Metolazone Action Pathway (SMP00105); Polythiazide Action Pathway (SMP00080); Quinethazone Action Pathway (SMP00091); Spironolactone Action Pathway (SMP00134); Torsemide Action Pathway (SMP00118); Triamterene Action Pathway (SMP00132); Trichlormethiazide Action Pathway (SMP00121)

Gene Ontology
Component: membrane; cell part
Function: transmembrane transporter activity; transporter activity; ion channel activity; substrate-specific transmembrane transporter activity; ion transmembrane transporter activity; voltage-gated chloride channel activity; chloride channel activity; anion channel activity
Process: transmembrane transport; chloride transport; inorganic anion transport; anion transport; ion transport; transport; establishment of localization

References
PMID 15489334, PMID 16710414, PMID 17081983, PMID 11734858, PMID 8041726, PMID 18310267, PMID 15044642

Protein: Chloride channel protein ClC-Ka (gene CLCNKA, UniProt P51800, HMDBP08182, locus 1p36); also called Chloride channel Ka, ClC-K1